MetaCyc pathway class: Aminopropanol Phosphate Biosynthesis

ModelSEED biochemistry holds 7 reactions in this class.

Broader classes: Cobamide de novo Biosynthesis; Cobamide Biosynthesis; Vitamin Biosynthesis; Cofactor, Prosthetic Group, Electron Carrier, and Vitamin Biosynthesis

Pathways whose reactions all fall in this class (2):
- aminopropanol phosphate biosynthesis I (2 reactions)
- aminopropanol phosphate biosynthesis II (5 reactions)